EC 3.5.1.115: mycothiol S-conjugate amidase (BRENDA) (part 1 of 2)
MetaCyc pathways: lincomycin A biosynthesis; mycothiol-mediated detoxification

Protein in Mycobacterium tuberculosis: studied in [Metaferia 2007, Steffek 2003, Nicholas 2002, Fetterolf 2004, Nicholas 2003, Nicholas 2001, Kocabas 2015]; mca (P9WJN1) [Saxena 2017]
Natural substrates and products in Mycobacterium tuberculosis: a mycothiol S-conjugate + H2O -> an N-acetyl L-cysteine-S-conjugate + 1-O-(2-amino-2-deoxy-alpha-D-glucopyranosyl)-1D-myo-inositol [Metaferia 2007, Nicholas 2002, Fetterolf 2004, Nicholas 2003, Nicholas 2001]; a mycothiol S-conjugate + H2O -> an N-acetyl L-cysteine-S-conjugate + 1-O-(2-amino-2-deoxy-alpha-D-glucopyranosyl)-1D-myo-inositol (the enzyme is extremely specific for the mycothiol portion of the mycothiol S-conjugate and relatively nonspecific with respect to the R-moiety) [Steffek 2003]
Substrates and products in Mycobacterium tuberculosis: mycothiol bimane + H2O -> ? [Metaferia 2007, Nicholas 2002]; the enzyme is highly specific for the mycothiol moiety of mycothiol S-conjugates and relatively nonspecific for the structure of the sulfur-linked conjugate [Steffek 2003]; mycothiol disulfide + H2O -> ? [Steffek 2003]; mycothiol-3-(N-maleimidopropionyl)biocytin + H2O -> ? [Steffek 2003]; mycothiol-7-(diethylamino)-3-(4'-maleimidylphenyl)-4-methylcoumarin + H2O -> ? [Steffek 2003]; mycothiol-acetophenone + H2O -> ? [Steffek 2003]; mycothiol-cerulenin + H2O -> ? [Steffek 2003]; mycothiol-N-ethylmaleimide + H2O -> ? [Steffek 2003]; RifS13 + H2O -> 1-D-myo-inositol-alpha-D-glucopyranoside + N-acetyl-S-[(2R,12Z,14E,16S,18S,19S,20S,21S,22S,23S,24E)-5,6,9,17,19-pentahydroxy-23-methoxy-21-(methoxycarbonyl)-2,4,12,16,18,20,22-heptamethyl-1,11-dioxo-1,2-dihydro-2,7-(epoxypentadeca[1,11,13]trienoimino)naphtho[2,1-b]furan-8-yl]-L-cysteine [Steffek 2003]; RifS17 + H2O -> 1-D-myo-inositol-alpha-D-glucopyranoside + N-acetyl-S-[(2R,12Z,14E,16S,18S,19S,20S,21S,22S,23S,24E)-5,17,19-trihydroxy-23-methoxy-21-(methoxycarbonyl)-2,4,12,16,18,20,22-heptamethyl-1,6,9,11-tetraoxo-1,2,6,9-tetrahydro-2,7-(epoxypentadeca[1,11,13]trienoimino)naphtho[2,1-b]furan-8-yl]-L-cysteine [Steffek 2003]
Metals and ions in Mycobacterium tuberculosis: Ca2+ (the protein contains 2.6 equivalents of Ca2+ per subunit after purification) [Steffek 2003]; Zn2+ (the protein contains 1.4 equivalents of Zn2+ per subunit after purification) [Steffek 2003]; Fe2+ (metalloamidase. The enzyme purifies with (stoichiometric) Fe2+ when purified under anaerobic conditions, and Zn2+ when purified under aerobic conditions. It is likely a Fe2+-dependent enzyme under physiological conditions, with Zn2+-enzyme an experimental artifact that can become biologically relevant under oxidatively stressed conditions) [Kocabas 2015]; Zn2+ (metalloamidase. The enzyme purifies with (stoichiometric) Fe2+ when purified under anaerobic conditions, and Zn2+ when purified under aerobic conditions. It is likely a Fe2+-dependent enzyme under physiological conditions, with Zn2+-enzyme an experimental artifact that can become biologically relevant under oxidatively stressed conditions) [Kocabas 2015]
Inhibitors (-) in Mycobacterium tuberculosis: (1R,2R,3R,5S)-2,3,5-trihydroxy-5-(hydroxymethyl)cyclohexyl 2-({[3-chloro-4-(propan-2-ylsulfonyl)thiophen-2-yl]carbonyl}amino)-2-deoxy-alpha-D-glucopyranoside (11% inhibition at 0.05 mM) [Metaferia 2007]; (1R,2R,3R,5S)-2,3,5-trihydroxy-5-(hydroxymethyl)cyclohexyl 2-deoxy-2-({[1-(3,5-dichlorophenyl)-5-ethyl-1H-pyrazol-4-yl]carbonyl}amino)-alpha-D-glucopyranoside (26% inhibition at 0.05 mM) [Metaferia 2007]; (1R,2R,3R,5S)-2,3,5-trihydroxy-5-(hydroxymethyl)cyclohexyl 2-deoxy-2-[(4-nitrobenzoyl)amino]-alpha-D-glucopyranoside (15% inhibition at 0.05 mM) [Metaferia 2007]; (1R,2R,3R,5S)-2,3,5-trihydroxy-5-(hydroxymethyl)cyclohexyl 2-deoxy-2-[(furan-2-ylcarbonyl)amino]-alpha-D-glucopyranoside (15% inhibition at 0.05 mM) [Metaferia 2007]; (1R,2R,3R,5S)-2,3,5-trihydroxy-5-(hydroxymethyl)cyclohexyl 2-deoxy-2-[(naphthalen-2-ylcarbonyl)amino]-alpha-D-glucopyranoside (13% inhibition at 0.05 mM) [Metaferia 2007]; (1R,2R,3R,5S)-2,3,5-trihydroxy-5-(hydroxymethyl)cyclohexyl 2-deoxy-2-[(pyridin-4-ylcarbonyl)amino]-alpha-D-glucopyranoside (46% inhibition at 0.05 mM) [Metaferia 2007]; (1R,2R,3R,5S)-2,3,5-trihydroxy-5-(hydroxymethyl)cyclohexyl 2-deoxy-2-[(thiophen-2-ylcarbonyl)amino]-alpha-D-glucopyranoside (13% inhibition at 0.05 mM) [Metaferia 2007]; (1R,2R,3R,5S)-2,3,5-trihydroxy-5-(hydroxymethyl)cyclohexyl 2-deoxy-2-{[3-(propylsulfanyl)benzoyl]amino}-alpha-D-glucopyranoside (less than 10% inhibition at 0.05 mM) [Metaferia 2007]; (1R,2R,3R,5S)-2,3,5-trihydroxy-5-(hydroxymethyl)cyclohexyl 2-deoxy-2-{[4-(dimethylamino)benzoyl]amino}-alpha-D-glucopyranoside (44% inhibition at 0.05 mM) [Metaferia 2007]; (1R,2R,3R,5S)-2,3,5-trihydroxy-5-(hydroxymethyl)cyclohexyl 2-deoxy-2-{[4-(trifluoromethyl)benzoyl]amino}-alpha-D-glucopyranoside (16% inhibition at 0.05 mM) [Metaferia 2007]; (1R,2R,3R,5S)-2,3,5-trihydroxy-5-(hydroxymethyl)cyclohexyl 2-[(1-benzothiophen-6-ylcarbonyl)amino]-2-deoxy-alpha-D-glucopyranoside (15% inhibition at 0.05 mM) [Metaferia 2007]; (1R,2R,3R,5S)-2,3,5-trihydroxy-5-(hydroxymethyl)cyclohexyl 2-[(cyclopropylcarbonyl)amino]-2-deoxy-alpha-D-glucopyranoside (13% inhibition at 0.05 mM) [Metaferia 2007]; (1R,2R,3R,5S)-2,3,5-trihydroxy-5-(hydroxymethyl)cyclohexyl 2-[({6-[(4-chlorophenyl)sulfanyl]pyridin-2-yl}carbonyl)amino]-2-deoxy-alpha-D-glucopyranoside (10% inhibition at 0.05 mM) [Metaferia 2007]; 1,10-phenanthroline (0.19% residual activity at 1 mM 1,10-phenanthroline) [Steffek 2003]; 1,7-phenanthroline (slightly more than 50% inhibition at 1 mM 1,7-phenanthroline) [Steffek 2003]
Inhibitors (-) in Mycobacterium tuberculosis: mycothiol (about 20% residual activity at 2 mM mycothiol) [Steffek 2003]; (2E)-3-(3,5-difluorophenyl)-N-[2-[(4-fluorophenyl)disulfanyl]ethyl]-2-(hydroxyimino)propanamide [Nicholas 2002]; (2E)-3-(3-bromophenyl)-N-[2-[(2,6-dimethylphenyl)disulfanyl]ethyl]-2-(hydroxyimino)propanamide [Nicholas 2002]; (2E)-3-(3-bromophenyl)-N-[2-[(4-fluorophenyl)disulfanyl]ethyl]-2-(hydroxyimino)propanamide [Nicholas 2002]; (2E)-3-(3-chloro-4-hydroxyphenyl)-N-[2-[(4-fluorophenyl)disulfanyl]ethyl]-2-(hydroxyimino)propanamide [Nicholas 2002]; (2E)-N-(5-amino-5-iminopentyl)-3-[4-(3-aminopropoxy)-3,5-dibromophenyl]-2-(hydroxyimino)propanamide [Nicholas 2002]; (2E)-N-[2-(2-amino-1H-imidazol-5-yl)ethyl]-3-[4-(3-aminopropoxy)-3,5-dibromophenyl]-2-(hydroxyimino)propanamide [Nicholas 2002]; (2E)-N-[2-[(4-aminophenyl)disulfanyl]ethyl]-3-(3,5-difluorophenyl)-2-(hydroxyimino)propanamide [Nicholas 2002]; (2E)-N-[2-[(4-aminophenyl)disulfanyl]ethyl]-3-(3-bromophenyl)-2-(hydroxyimino)propanamide [Nicholas 2002]; (2E)-N-[2-[(4-aminophenyl)disulfanyl]ethyl]-3-(3-chloro-4-hydroxyphenyl)-2-(hydroxyimino)propanamide [Nicholas 2002]; (5R,10S)-N-[2-[2-amino-4-(3,5,8-trihydroxy-4-oxo-1,4-dihydroquinolin-6-yl)-1H-imidazol-5-yl]ethyl]-7,9-dibromo-10-hydroxy-8-methoxy-1-oxa-2-azaspiro[4.5]deca-2,6,8-triene-3-carboxamide [Nicholas 2002]; psammaplin A [Nicholas 2002, Fetterolf 2004]; psammaplysin A [Nicholas 2002, Nicholas 2003]; psammaplysin B [Nicholas 2002, Nicholas 2003]; pseudoceratine [Nicholas 2002]; bromotyrosine oxime [Fetterolf 2004]; hemibastidin-2 [Fetterolf 2004]; verongamine [Fetterolf 2004]; (2S,3R,26S,27S)-2,27-diamino-1,3,26-trihydroxyoctacosan-13-one [Nicholas 2003]; (2Z)-N-(4-amino-4-iminobutyl)-3-[4-(3-aminopropoxy)-3,5-dibromophenyl]-2-(hydroxyimino)propanamide [Nicholas 2003]; (2Z)-N-[(2-amino-1H-imidazol-5-yl)methyl]-3-[4-(3-aminopropoxy)-3,5-dibromophenyl]-2-(hydroxyimino)propanamide [Nicholas 2003]; (5R,10S)-N-[2-(2-amino-1H-imidazol-5-yl)ethyl]-7,9-dibromo-10-hydroxy-8-methoxy-1-oxa-2-azaspiro[4.5]deca-2,6,8-triene-3-carboxamide [Nicholas 2003, Nicholas 2001]; 1-pentyl-2-[10-(3-pentylpyridinium-1-yl)decyl]pyridinium [Nicholas 2003]; disodium 3-[(E)-2-carboxylatoethenyl]benzoate [Nicholas 2003]; gliotoxin (mixed non-competitive inhibitor) [Nicholas 2003]; halisulfate 1 [Nicholas 2003]; oceanapiside (low micromolar, non-competitive inhibitor) [Nicholas 2003]; physcion [Nicholas 2003]; S,S-dimethyl gliotoxin [Nicholas 2003]; suvanine [Nicholas 2003]
Inhibitors (-) in Mycobacterium tuberculosis: (2Z)-3-[4-(3-aminopropoxy)-3,5-dibromophenyl]-N-(4-carbamimidamidobutyl)-2-(hydroxyimino)propanamide [Nicholas 2001]; (2Z)-N-[2-(2-amino-1H-imidazol-5-yl)ethyl]-3-[4-(3-aminopropoxy)-3,5-dibromophenyl]-2-(hydroxyimino)propanamide [Nicholas 2001]; (5R,10S)-N-[2-[2-amino-4-(3,5,8-trihydroxy-4-oxo-1,4-dihydroquinolin-6-yl)-1H-imidazol-5-yl]ethyl]}-7,9-dibromo-10-hydroxy-8-methoxy-1-oxa-2-azaspiro[4.5]deca-2,6,8-triene-3-carboxamide (strongest inhibitor) [Nicholas 2001]; 3,5,8-trihydroxyquinolin-4(1H)-one [Nicholas 2001]; arenosclerin E (homology model built for Mca protein of Mycobacterium tuberculosis have high reliability and docking analysis show that arenosclerin E is a potent drug candidate for tuberculosis) [Saxena 2017]
IC50 in Mycobacterium tuberculosis: 0.002 mM for (5R,10S)-N-[2-[2-amino-4-(3,5,8-trihydroxy-4-oxo-1,4-dihydroquinolin-6-yl)-1H-imidazol-5-yl]ethyl]-7,9-dibromo-10-hydroxy-8-methoxy-1-oxa-2-azaspiro[4.5]deca-2,6,8-triene-3-carboxamide (pH and temperature not specified in the publication) [Nicholas 2002]; 0.0028 mM for psammaplin A (pH and temperature not specified in the publication) [Nicholas 2002]; 0.0028 mM for (2E)-N-(5-amino-5-iminopentyl)-3-[4-(3-aminopropoxy)-3,5-dibromophenyl]-2-(hydroxyimino)propanamide (pH and temperature not specified in the publication) [Nicholas 2002]; 0.02 mM for psammaplysin A (pH and temperature not specified in the publication) [Nicholas 2002]; 0.026 mM for psammaplysin B (pH and temperature not specified in the publication) [Nicholas 2002]; 0.035 mM for (2E)-N-[2-[(4-aminophenyl)disulfanyl]ethyl]-3-(3-chloro-4-hydroxyphenyl)-2-(hydroxyimino)propanamide (pH and temperature not specified in the publication) [Nicholas 2002]; 0.036 mM for (2E)-N-[2-(2-amino-1H-imidazol-5-yl)ethyl]-3-[4-(3-aminopropoxy)-3,5-dibromophenyl]-2-(hydroxyimino)propanamide (pH and temperature not specified in the publication) [Nicholas 2002]; 0.037 mM for (2E)-3-(3-chloro-4-hydroxyphenyl)-N-[2-[(4-fluorophenyl)disulfanyl]ethyl]-2-(hydroxyimino)propanamide (pH and temperature not specified in the publication) [Nicholas 2002]; 0.065 mM for (2E)-3-(3-bromophenyl)-N-[2-[(2,6-dimethylphenyl)disulfanyl]ethyl]-2-(hydroxyimino)propanamide (pH and temperature not specified in the publication) [Nicholas 2002]; 0.09 mM for (2E)-3-(3-bromophenyl)-N-[2-[(4-fluorophenyl)disulfanyl]ethyl]-2-(hydroxyimino)propanamide (pH and temperature not specified in the publication) [Nicholas 2002]; 0.1 mM for pseudoceratine (pH and temperature not specified in the publication) [Nicholas 2002]; 0.185 mM for (2E)-N-[2-[(4-aminophenyl)disulfanyl]ethyl]-3-(3-bromophenyl)-2-(hydroxyimino)propanamide (pH and temperature not specified in the publication) [Nicholas 2002]; 0.45 mM for (2E)-N-[2-[(4-aminophenyl)disulfanyl]ethyl]-3-(3,5-difluorophenyl)-2-(hydroxyimino)propanamide (pH and temperature not specified in the publication) [Nicholas 2002]; 2.72 mM for (2E)-3-(3,5-difluorophenyl)-N-[2-[(4-fluorophenyl)disulfanyl]ethyl]-2-(hydroxyimino)propanamide (pH and temperature not specified in the publication) [Nicholas 2002]; 0.03 mM for bromotyrosine oxime (pH and temperature not specified in the publication) [Fetterolf 2004]; 0.0001 mM for 1-pentyl-2-[10-(3-pentylpyridinium-1-yl)decyl]pyridinium (at 31°C, pH not specified in the publication) [Nicholas 2003]
IC50 in Mycobacterium tuberculosis: 0.003 mM for disodium 3-[(E)-2-carboxylatoethenyl]benzoate (at 31°C, pH not specified in the publication) [Nicholas 2003]; 0.003 mM for (2Z)-N-(4-amino-4-iminobutyl)-3-[4-(3-aminopropoxy)-3,5-dibromophenyl]-2-(hydroxyimino)propanamide (at 31°C, pH not specified in the publication) [Nicholas 2003]; 0.01 mM for oceanapiside (at 31°C, pH not specified in the publication) [Nicholas 2003]; 0.03 mM for psammaplysin A (at 31°C, pH not specified in the publication) [Nicholas 2003]; 0.03 mM for psammaplysin B (at 31°C, pH not specified in the publication) [Nicholas 2003]; 0.03 mM for (2Z)-N-[(2-amino-1H-imidazol-5-yl)methyl]-3-[4-(3-aminopropoxy)-3,5-dibromophenyl]-2-(hydroxyimino)propanamide (at 31°C, pH not specified in the publication) [Nicholas 2003]; 0.05 mM for gliotoxin (at 31°C, pH not specified in the publication) [Nicholas 2003]; 0.07 mM for S,S-dimethyl gliotoxin (at 31°C, pH not specified in the publication) [Nicholas 2003]; 0.1 mM for (5R,10S)-N-[2-(2-amino-1H-imidazol-5-yl)ethyl]-7,9-dibromo-10-hydroxy-8-methoxy-1-oxa-2-azaspiro[4.5]deca-2,6,8-triene-3-carboxamide (at 31°C, pH not specified in the publication) [Nicholas 2003]; 0.1 mM for (2S,3R,26S,27S)-2,27-diamino-1,3,26-trihydroxyoctacosan-13-one (at 31°C, pH not specified in the publication) [Nicholas 2003]
KM in Mycobacterium tuberculosis: 0.19 mM for RifS13 (in 50 mM HEPES (pH 7.5) containing 50 mM NaCl and 0.1 mM dithiothreitol, at 37°C) [Steffek 2003]; 0.44 mM for mycothiol-7-(diethylamino)-3-(4'-maleimidylphenyl)-4-methylcoumarin (in 50 mM HEPES (pH 7.5) containing 50 mM NaCl and 0.1 mM dithiothreitol, at 37°C) [Steffek 2003]; 0.45 mM for RifS17 (in 50 mM HEPES (pH 7.5) containing 50 mM NaCl and 0.1 mM dithiothreitol, at 37°C) [Steffek 2003]; 0.65 mM for mycothiol-cerulenin (in 50 mM HEPES (pH 7.5) containing 50 mM NaCl and 0.1 mM dithiothreitol, at 37°C) [Steffek 2003]; 0.69 mM for mycothiol-acetophenone (in 50 mM HEPES (pH 7.5) containing 50 mM NaCl and 0.1 mM dithiothreitol, at 37°C) [Steffek 2003]; 1.3 mM for mycothiol-N-ethylmaleimide (in 50 mM HEPES (pH 7.5) containing 50 mM NaCl and 0.1 mM dithiothreitol, at 37°C) [Steffek 2003]; 3 mM for mycothiol-3-(N-maleimidopropionyl)biocytin (Km above 3.0 mM, in 50 mM HEPES (pH 7.5) containing 50 mM NaCl and 0.1 mM dithiothreitol, at 37°C) [Steffek 2003]; 4.8 mM for mycothiol disulfide (in 50 mM HEPES (pH 7.5) containing 50 mM NaCl and 0.1 mM dithiothreitol, at 37°C) [Steffek 2003]
kcat in Mycobacterium tuberculosis: 0.82 s-1 for RifS13 (in 50 mM HEPES (pH 7.5) containing 50 mM NaCl and 0.1 mM dithiothreitol, at 37°C) [Steffek 2003]; 1.04 s-1 for RifS17 (in 50 mM HEPES (pH 7.5) containing 50 mM NaCl and 0.1 mM dithiothreitol, at 37°C) [Steffek 2003]; 1.3 s-1 for mycothiol-7-(diethylamino)-3-(4'-maleimidylphenyl)-4-methylcoumarin (in 50 mM HEPES (pH 7.5) containing 50 mM NaCl and 0.1 mM dithiothreitol, at 37°C) [Steffek 2003]; 1.7 s-1 for mycothiol disulfide (in 50 mM HEPES (pH 7.5) containing 50 mM NaCl and 0.1 mM dithiothreitol, at 37°C) [Steffek 2003]; 3 s-1 for mycothiol-3-(N-maleimidopropionyl)biocytin (kcat above 3.0 s-1, in 50 mM HEPES (pH 7.5) containing 50 mM NaCl and 0.1 mM dithiothreitol, at 37°C) [Steffek 2003]; 7 s-1 for mycothiol-cerulenin (in 50 mM HEPES (pH 7.5) containing 50 mM NaCl and 0.1 mM dithiothreitol, at 37°C) [Steffek 2003]; 15 s-1 for mycothiol-N-ethylmaleimide (in 50 mM HEPES (pH 7.5) containing 50 mM NaCl and 0.1 mM dithiothreitol, at 37°C) [Steffek 2003]; 37 s-1 for mycothiol-acetophenone (in 50 mM HEPES (pH 7.5) containing 50 mM NaCl and 0.1 mM dithiothreitol, at 37°C) [Steffek 2003]
kcat/KM in Mycobacterium tuberculosis: 0.35 mM-1 s-1 for mycothiol disulfide (in 50 mM HEPES (pH 7.5) containing 50 mM NaCl and 0.1 mM dithiothreitol, at 37°C) [Steffek 2003]; 1.03 mM-1 s-1 for mycothiol-3-(N-maleimidopropionyl)biocytin (in 50 mM HEPES (pH 7.5) containing 50 mM NaCl and 0.1 mM dithiothreitol, at 37°C) [Steffek 2003]; 2.3 mM-1 s-1 for RifS17 (in 50 mM HEPES (pH 7.5) containing 50 mM NaCl and 0.1 mM dithiothreitol, at 37°C) [Steffek 2003]; 3 mM-1 s-1 for mycothiol-7-(diethylamino)-3-(4'-maleimidylphenyl)-4-methylcoumarin (in 50 mM HEPES (pH 7.5) containing 50 mM NaCl and 0.1 mM dithiothreitol, at 37°C) [Steffek 2003]; 4.3 mM-1 s-1 for RifS13 (in 50 mM HEPES (pH 7.5) containing 50 mM NaCl and 0.1 mM dithiothreitol, at 37°C) [Steffek 2003]; 11 mM-1 s-1 for mycothiol-cerulenin (in 50 mM HEPES (pH 7.5) containing 50 mM NaCl and 0.1 mM dithiothreitol, at 37°C) [Steffek 2003]; 12 mM-1 s-1 for mycothiol-N-ethylmaleimide (in 50 mM HEPES (pH 7.5) containing 50 mM NaCl and 0.1 mM dithiothreitol, at 37°C) [Steffek 2003]; 54 mM-1 s-1 for mycothiol-acetophenone (in 50 mM HEPES (pH 7.5) containing 50 mM NaCl and 0.1 mM dithiothreitol, at 37°C) [Steffek 2003]
Specific activity in Mycobacterium tuberculosis: 0.13 µmol/min/mg (crude extract, in 50 mM HEPES (pH 7.5) containing 50 mM NaCl and 0.1 mM dithiothreitol, at 37°C) [Steffek 2003]; 10.6 µmol/min/mg (after 82fold purification, in 50 mM HEPES (pH 7.5) containing 50 mM NaCl and 0.1 mM dithiothreitol, at 37°C) [Steffek 2003]
Function in Mycobacterium tuberculosis: metabolism (mycothiol serves as the primary reducing agent in Mycobacterium species, and is also a cofactor for the detoxification of xenobiotics. The enzyme catalyzes the cleavage of mycothiol-S-conjugates to form a mercapturic acid, which is excreted from the mycobacterium) [Kocabas 2015]
Subunits in Mycobacterium tuberculosis: x * 32697, calculated from amino acid sequence [Steffek 2003]; x * 33000, SDA-PAGE [Steffek 2003]
Molecular weight in Mycobacterium tuberculosis: 32697 Da (x * 32697, calculated from amino acid sequence) [Steffek 2003]; 33000 Da (x * 33000, SDA-PAGE) [Steffek 2003]
Cloning in Mycobacterium tuberculosis: expressed in Escherichia coli BL21(DE3) cells [Steffek 2003]; the gene is cloned into the pVP56 K [N-terminal His-maltose-binding protein (MBP)] and pFN18 K (N-terminal Halo-tag) expression vectors, expression in Escherichia coli BL21(DE3) cells [Kocabas 2015]
Purification in Mycobacterium tuberculosis: ammonium sulfate precipitation, hydroxyapatite column chromatography, phenyl Sepharose column chromatography, and Sephadex G-25 gel filtration [Steffek 2003]
Application in Mycobacterium tuberculosis: medicine (homology model built for Mca protein of Mycobacterium tuberculosis have high reliability and docking analysis show that Arenosclerin E is a potent drug candidate for tuberculosis) [Saxena 2017]
Names used in Mycobacterium tuberculosis: MCA [Metaferia 2007, Steffek 2003, Nicholas 2002, Fetterolf 2004, Nicholas 2003, Nicholas 2001, Saxena 2017, Kocabas 2015]; Rv1082 [Steffek 2003]

Protein in Corynebacterium glutamicum: mca (Q8NRQ7) (RES167, gene mca or NCgl0948) [Si 2014]
Natural substrates and products in Corynebacterium glutamicum: the wild-type enzyme is active on a mycothiol S-conjugate of monobromobimane (MSmB) in vivo [Si 2014]; mycothiol bimane + H2O -> mycothiol + bimane [Si 2014]
Substrates and products in Corynebacterium glutamicum: substrate specificity, overview. The enzyme also deacetylates N-acetyl-D-glucosamine [Si 2014]
Metals and ions in Corynebacterium glutamicum: Zn2+ (metal ion requirement, activates) [Si 2014]
Inhibitors (-) in Corynebacterium glutamicum: Cd2+ [Si 2014]; Cr2+ [Si 2014]; Cu2+ [Si 2014]; heavy metal ions, including Cd2+, Ni2+, Cr2+ and Cu2+, markedly inhibit growth of the mca mutant relative to the wild type strain [Si 2014]; Ni2+ [Si 2014]
KM in Corynebacterium glutamicum: Michaelis-Menten kinetics of wild-type and mutant enzymes with substrate N-acetyl-D-glucosamine, overview [Si 2014]; 92.34 mM for mycothiol bimane (pH 7.5, 30°C, recombinant wild-type enzyme) [Si 2014]; 93.37 mM for mycothiol bimane (pH 7.5, 30°C, recombinant mutant E43A) [Si 2014]; 99.92 mM for mycothiol bimane (pH 7.5, 30°C, recombinant mutant D132A) [Si 2014]; 107.5 mM for mycothiol bimane (pH 7.5, 30°C, recombinant mutant E16A) [Si 2014]; 108.4 mM for mycothiol bimane (pH 7.5, 30°C, recombinant mutant H10A) [Si 2014]; 111.6 mM for mycothiol bimane (pH 7.5, 30°C, recombinant mutant H12A) [Si 2014]; 115.3 mM for mycothiol bimane (pH 7.5, 30°C, recombinant mutant H142A) [Si 2014]; 128.8 mM for mycothiol bimane (pH 7.5, 30°C, recombinant mutant D15A) [Si 2014]; 132.3 mM for mycothiol bimane (pH 7.5, 30°C, recombinant mutant D14A) [Si 2014]; 138 mM for mycothiol bimane (pH 7.5, 30°C, recombinant mutant D141A) [Si 2014]; 469.6 mM for mycothiol bimane (pH 7.5, 30°C, recombinant mutant H139A) [Si 2014]; 542.4 mM for mycothiol bimane (pH 7.5, 30°C, recombinant mutant Y137A) [Si 2014]
kcat in Corynebacterium glutamicum: 0.0048 s-1 for mycothiol bimane (pH 7.5, 30°C, recombinant mutant H139A) [Si 2014]; 0.005 s-1 for mycothiol bimane (pH 7.5, 30°C, recombinant mutant Y137A) [Si 2014]; 0.036 s-1 for mycothiol bimane (pH 7.5, 30°C, recombinant mutant D14A) [Si 2014]; 0.046 s-1 for mycothiol bimane (pH 7.5, 30°C, recombinant mutant D141A) [Si 2014]; 0.058 s-1 for mycothiol bimane (pH 7.5, 30°C, recombinant mutant E43A) [Si 2014]; 0.059 s-1 for mycothiol bimane (pH 7.5, 30°C, recombinant wild-type enzyme) [Si 2014]; 0.065 s-1 for mycothiol bimane (pH 7.5, 30°C, recombinant mutant D132A) [Si 2014]; 0.0655 s-1 for mycothiol bimane (pH 7.5, 30°C, recombinant mutant H142A) [Si 2014]; 0.066 s-1 for mycothiol bimane (pH 7.5, 30°C, recombinant mutant H12A) [Si 2014]; 0.068 s-1 for mycothiol bimane (pH 7.5, 30°C, recombinant mutant H10A) [Si 2014]; 0.069 s-1 for mycothiol bimane (pH 7.5, 30°C, recombinant mutant E16A) [Si 2014]; 0.078 s-1 for mycothiol bimane (pH 7.5, 30°C, recombinant mutant D15A) [Si 2014]
Function in Corynebacterium glutamicum: evolution (some Gram-positive bacteria, such as members of Corynebacterium, Mycobacterium, Rhodococcus and Streptomyces, cannot produce GSH but instead synthesize its functional equivalent, mycothiol) [Si 2014]; malfunction (mutants lacking the enzyme and mycothiol are more susceptible to alkylating agents and oxidants, e.g. monobromobimane, iodoacetamide, N-ethylmaleimide, 1-chloro-2,4-dinitrobenzene, and methyllglyoxal, or to some macrolides and beta-lactams, e.g. rifamycin S, than the wild-type enzyme. Heavy metal ions, including Cd2+, Ni2+, Cr2+ and Cu2+, markedly inhibit growth of the mca mutant relative to the wild type strain) [Si 2014]; residues Asp14, Tyr137, His139 and Asp141 are important for enzyme activity [Si 2014]; physiological function (mycothiol S-conjugate amidase is a key enzyme involved in MSH-dependent detoxification. In detoxification process, mycothiol directly reacts with electrophilic compounds by its thiol moiety, forming MSH S-conjugates, regulation mechanism, potential roles of the enzyme in resistance to alkylating agents and oxidants and in the survival of Corynebacterium glutamicum by coping with multiple stresses and detoxifying toxins, overview) [Si 2014]
Expression in Corynebacterium glutamicum: up-regulated (induced expression of Mca in Corynebacterium glutamicum under various stress conditions, directly under the control of the stress-responsive extracytoplasmic function-sigma (ECF-s) factor SigH, positive regulation of mca expression by SigH) [Si 2014]
Variants in Corynebacterium glutamicum: D132A (site-directed mutagenesis, the mutant shows slightly decreased activity compared to the wild-type enzyme) [Si 2014]; D141A (site-directed mutagenesis, the mutant shows decreased activity compared to the wild-type enzyme) [Si 2014]; D14A (site-directed mutagenesis, the mutant shows slightly decreased activity compared to the wild-type enzyme) [Si 2014]; D15A (site-directed mutagenesis, the mutant shows increased activity compared to the wild-type enzyme) [Si 2014]; E16A (site-directed mutagenesis, the mutant shows slightly decreased activity compared to the wild-type enzyme) [Si 2014]; E43A (site-directed mutagenesis, the mutant shows increased activity compared to the wild-type enzyme) [Si 2014]; H10A (site-directed mutagenesis, the mutant shows decreased activity compared to the wild-type enzyme) [Si 2014]; H12A (site-directed mutagenesis, the mutant shows decreased activity compared to the wild-type enzyme) [Si 2014]; H139A (site-directed mutagenesis, the mutant shows decreased activity compared to the wild-type enzyme) [Si 2014]; H142A (site-directed mutagenesis, the mutant shows slightly decreased activity compared to the wild-type enzyme) [Si 2014]; construction of a mca deletion mutant [Si 2014]; Y137A (site-directed mutagenesis, the mutant shows decreased activity compared to the wild-type enzyme) [Si 2014]
Subunits in Corynebacterium glutamicum: monomer (1 * 35000, recombinant enzyme, SDS-PAGE) [Si 2014]
Molecular weight in Corynebacterium glutamicum: 35000 Da (recombinant enzyme, gel filtration) [Si 2014]
pH optimum in Corynebacterium glutamicum: 7.5-8.5 (recombinant enzyme) [Si 2014]
Temperature optimum in Corynebacterium glutamicum: 30 °C (assay at) [Si 2014]
Cloning in Corynebacterium glutamicum: gene mca or NCgl0948, quantitative real-time PCR enzyme expression analysis, recombinant wild-type and mutant enzyme expression in Escherichia coli strain BL21(DE3) [Si 2014]
Purification in Corynebacterium glutamicum: recombinant wild-type and mutant enzymes from Escherichia coli strain BL21(DE3) to homogeneity [Si 2014]
Names used in Corynebacterium glutamicum: MCA [Si 2014]; mycothiol S-conjugate amidase [Si 2014]

Protein in Mycolicibacterium smegmatis: studied in [Newton 2002, Newton 2000, Nicholas 2003, Rawat 2004, Kocabas 2015]
Natural substrates and products in Mycolicibacterium smegmatis: a mycothiol S-conjugate + H2O -> an N-acetyl L-cysteine-S-conjugate + 1-O-(2-amino-2-deoxy-alpha-D-glucopyranosyl)-1D-myo-inositol (the enzyme is extremely specific for the mycothiol portion of the mycothiol S-conjugate and relatively nonspecific with respect to the conjugate moiety) [Newton 2002]; the enzyme is nearly inactive with mycothiol, mycothiol disulfide, and Glc-NAc-Ins [Newton 2002]; a mycothiol S-conjugate + H2O -> an N-acetyl L-cysteine-S-conjugate + 1-O-(2-amino-2-deoxy-alpha-D-glucopyranosyl)-1D-myo-inositol (the enzyme is highly specific for S-conjugates of mycothiol) [Newton 2000]; a mycothiol S-conjugate + H2O -> an N-acetyl L-cysteine-S-conjugate + 1-O-(2-amino-2-deoxy-alpha-D-glucopyranosyl)-1D-myo-inositol [Nicholas 2003, Rawat 2004]
Substrates and products in Mycolicibacterium smegmatis: mycothiol-cerulenin + H2O -> ? [Newton 2002]; no activity with mycothiol, mycothiol disulfide, 2-(N-acetyl-L-cysteinyl)amido-2-deoxy-(alpha,beta)-D-glucopyranoside monobromobiane derivate, and 1-D-myo-inosityl-2-(L-cysteinyl)amido-2-deoxy-alpha-D-glucopyranoside monobromobiane derivate [Newton 2000]; mycothiol bimane derivative + H2O -> ? (100% activity) [Newton 2000]; mycothiol-3-(N-maleimidopropionyl)biocytin + H2O -> ? (5.2% activity compared to mycothiol bimane derivative) [Newton 2000]; mycothiol-7-(diethylamino)-3-(4'-maleimidylphenyl)-4-methylcoumarin + H2O -> ? (3.8% activity compared to mycothiol bimane derivative) [Newton 2000]; mycothiol-cerulenin + H2O -> ? (8% activity compared to mycothiol bimane derivative) [Newton 2000]; mycothiol-N-ethylmaleimide + H2O -> ? (2.1% activity compared to mycothiol bimane derivative) [Newton 2000]; mycothiol-monobromobimane + H2O -> ? + 1D-myo-inosityl 2-amino-2-deoxy-glucopyranoside [Rawat 2004]; mycothiol-rifamycin S + H2O -> ? [Rawat 2004]
Metals and ions in Mycolicibacterium smegmatis: Fe2+ (metalloamidase. The enzyme purifies with (stoichiometric) Fe2+ when purified under anaerobic conditions, and Zn2+ when purified under aerobic conditions. It is likely a Fe2+-dependent enzyme under physiological conditions, with Zn2+-enzyme an experimental artifact that can become biologically relevant under oxidatively stressed conditions) [Kocabas 2015]; Zn2+ (metalloamidase. The enzyme purifies with (stoichiometric) Fe2+ when purified under anaerobic conditions, and Zn2+ when purified under aerobic conditions. It is likely a Fe2+-dependent enzyme under physiological conditions, with Zn2+-enzyme an experimental artifact that can become biologically relevant under oxidatively stressed conditions) [Kocabas 2015]
Inhibitors (-) in Mycolicibacterium smegmatis: 1,10-phenanthroline (the enzyme is completely inhibited by low levels of 1,10-phenanthroline) [Newton 2002]; mycothiol (amidase activity is decreased by 30, 48 and 89% at 1.0, 3.0, and 10 mM mycothiol, respectively) [Newton 2000]; (2S,3R,26S,27S)-2,27-diamino-1,3,26-trihydroxyoctacosan-13-one [Nicholas 2003]; (2Z)-N-(4-amino-4-iminobutyl)-3-[4-(3-aminopropoxy)-3,5-dibromophenyl]-2-(hydroxyimino)propanamide [Nicholas 2003]; (2Z)-N-[(2-amino-1H-imidazol-5-yl)methyl]-3-[4-(3-aminopropoxy)-3,5-dibromophenyl]-2-(hydroxyimino)propanamide [Nicholas 2003]; (5R,10S)-N-[2-(2-amino-1H-imidazol-5-yl)ethyl]-7,9-dibromo-10-hydroxy-8-methoxy-1-oxa-2-azaspiro[4.5]deca-2,6,8-triene-3-carboxamide [Nicholas 2003]; 1-pentyl-2-[10-(3-pentylpyridinium-1-yl)decyl]pyridinium [Nicholas 2003]; disodium 3-[(E)-2-carboxylatoethenyl]benzoate [Nicholas 2003]; gliotoxin (mixed non-competitive inhibitor) [Nicholas 2003]; halisulfate 1 [Nicholas 2003]; oceanapiside (low micromolar, non-competitive inhibitor) [Nicholas 2003]; physcion [Nicholas 2003]; psammaplysin A [Nicholas 2003]; psammaplysin B [Nicholas 2003]; S,S-dimethyl gliotoxin [Nicholas 2003]; suvanine [Nicholas 2003]
IC50 in Mycolicibacterium smegmatis: 0.0001 mM for 1-pentyl-2-[10-(3-pentylpyridinium-1-yl)decyl]pyridinium (at 31°C, pH not specified in the publication) [Nicholas 2003]; 0.0005 mM for oceanapiside (at 31°C, pH not specified in the publication) [Nicholas 2003]; 0.002 mM for disodium 3-[(E)-2-carboxylatoethenyl]benzoate (at 31°C, pH not specified in the publication) [Nicholas 2003]; 0.002 mM for (2Z)-N-(4-amino-4-iminobutyl)-3-[4-(3-aminopropoxy)-3,5-dibromophenyl]-2-(hydroxyimino)propanamide (at 31°C, pH not specified in the publication) [Nicholas 2003]; 0.02 mM for psammaplysin B (at 31°C, pH not specified in the publication) [Nicholas 2003]; 0.03 mM for psammaplysin A (at 31°C, pH not specified in the publication) [Nicholas 2003]; 0.037 mM for (2Z)-N-[(2-amino-1H-imidazol-5-yl)methyl]-3-[4-(3-aminopropoxy)-3,5-dibromophenyl]-2-(hydroxyimino)propanamide (at 31°C, pH not specified in the publication) [Nicholas 2003]; 0.04 mM for halisulfate 1 (at 31°C, pH not specified in the publication) [Nicholas 2003]; 0.05 mM for gliotoxin (at 31°C, pH not specified in the publication) [Nicholas 2003]; 0.05 mM for physcion (at 31°C, pH not specified in the publication) [Nicholas 2003]; 0.05 mM for (2S,3R,26S,27S)-2,27-diamino-1,3,26-trihydroxyoctacosan-13-one (at 31°C, pH not specified in the publication) [Nicholas 2003]; 0.06 mM for suvanine (at 31°C, pH not specified in the publication) [Nicholas 2003]; 0.1 mM for (5R,10S)-N-[2-(2-amino-1H-imidazol-5-yl)ethyl]-7,9-dibromo-10-hydroxy-8-methoxy-1-oxa-2-azaspiro[4.5]deca-2,6,8-triene-3-carboxamide (at 31°C, pH not specified in the publication) [Nicholas 2003]
KM in Mycolicibacterium smegmatis: 0.095 mM for mycothiol bimane derivative (at pH 7.5 and 30°C) [Newton 2000]
kcat in Mycolicibacterium smegmatis: 8 s-1 for mycothiol bimane derivative (at pH 7.5 and 30°C) [Newton 2000]
Specific activity in Mycolicibacterium smegmatis: 0.0012 µmol/min/mg (crude extract, at pH 7.5 and 30°C) [Newton 2000]; 3.3 µmol/min/mg (after 2800fold purification, at pH 7.5 and 30°C) [Newton 2000]
Function in Mycolicibacterium smegmatis: metabolism (mycothiol S-conjugate amidase plays an important role in the detoxification of alkylating agents and antibiotics) [Newton 2000]; malfunction (the Ami37 mutation in mca renders the mutant strain more susceptible to electrophilic toxins, such as N-ethylmalemide, iodoacetamide, and chlorodinitrobenzene, and to several oxidants, such as menadione and plumbagin. The mca mutant is also more susceptible to the antituberculous antibiotic streptomycin) [Rawat 2004]; metabolism (mycothiol serves as the primary reducing agent in Mycobacterium species, and is also a cofactor for the detoxification of xenobiotics. The enzyme catalyzes the cleavage of mycothiol-S-conjugates to form a mercapturic acid, which is excreted from the mycobacterium) [Kocabas 2015]
Subunits in Mycolicibacterium smegmatis: x * 36000, SDS-PAGE [Newton 2000]
Molecular weight in Mycolicibacterium smegmatis: 36000 Da (x * 36000, SDS-PAGE) [Newton 2000]
pH stability in Mycolicibacterium smegmatis: 7-9 (no significant dependence upon pH is detected from pH 7.0 to 9.0, but the activity declines sharply below pH 7.0. At pH 7.5, activity is about 25% lower in 50 mM sodium phosphate than in 25 mM HEPES) [Newton 2000]
Cloning in Mycolicibacterium smegmatis: expressed in Escherichia coli BL21(DE3) cells [Newton 2000]; the gene is cloned into the pVP56 K [N-terminal His-maltose-binding protein (MBP)] and pFN18 K (N-terminal Halo-tag) expression vectors, expression in Escherichia coli BL21(DE3) cells [Kocabas 2015]
Purification in Mycolicibacterium smegmatis: ammonium sulfate precipitation, Toyopearl DEAE 650C column chromatography, phenyl Sepharose and Sephadex G-100 gel filtration [Newton 2000]
Names used in Mycolicibacterium smegmatis: MCA [Newton 2002, Newton 2000, Nicholas 2003, Rawat 2004, Kocabas 2015]

References:
[Metaferia 2007] Metaferia, B.B.; Ray, S.; Smith, J.A.; Bewley, C.A. Design and synthesis of substrate-mimic inhibitors of mycothiol-S-conjugate amidase from Mycobacterium tuberculosis (2007), Bioorg. Med. Chem. Lett., 17, 444-447.
[Newton 2002] Newton, G.L.; Fahey, R.C. Mycothiol biochemistry (2002), Arch. Microbiol., 178, 388-394.
[Newton 2000] Newton, G.L.; Av-Gay, Y.; Fahey, R.C. A novel mycothiol-dependent detoxification pathway in Mycobacteria involving mycothiol S-conjugate amidase (2000), Biochemistry, 39, 10739-10746.
[Steffek 2003] Steffek, M.; Newton, G.L.; Av-Gay, Y.; Fahey, R.C. Characterization of Mycobacterium tuberculosis mycothiol S-conjugate amidase (2003), Biochemistry, 42, 12067-12076.
[Nicholas 2002] Nicholas, G.M.; Eckman, L.L.; Ray, S.; Hughes, R.O.; Pfefferkorn, J.A.; Barluenga, S.; Nicolaou, K.C.; Bewley, C.A. Bromotyrosine-derived natural and synthetic products as inhibitors of mycothiol-S-conjugate amidase (2002), Bioorg. Med. Chem. Lett., 12, 2487-2490.
[Fetterolf 2004] Fetterolf, B.; Bewley, C.A. Synthesis of a bromotyrosine-derived natural product inhibitor of mycothiol-S-conjugate amidase (2004), Bioorg. Med. Chem. Lett., 14, 3785-3788.
[Nicholas 2003] Nicholas, G.M.; Eckman, L.L.; Newton, G.L.; Fahey, R.C.; Ray, S.; Bewley, C.A. Inhibition and kinetics of mycobacterium tuberculosis and Mycobacterium smegmatis mycothiol-S-conjugate amidase by natural product inhibitors (2003), Bioorg. Med. Chem., 11, 601-608.
[Rawat 2004] Rawat, M.; Uppal, M.; Newton, G.; Steffek, M.; Fahey, R.C.; Av-Gay, Y. Targeted mutagenesis of the Mycobacterium smegmatis mca gene, encoding a mycothiol-dependent detoxification protein (2004), J. Bacteriol., 186, 6050-6058.
[Nicholas 2001] Nicholas, G.M.; Newton, G.L.; Fahey, R.C.; Bewley, C.A. Novel bromotyrosine alkaloids: inhibitors of mycothiol S-conjugate amidase (2001), Org. Lett., 3, 1543-1545.
[Si 2014] Si, M.; Long, M.; Chaudhry, M.T.; Xu, Y.; Zhang, P.; Zhang, L.; Shen, X. Functional characterization of Corynebacterium glutamicum mycothiol S-conjugate amidase (2014), PLoS ONE, 9, e115075.
[Saxena 2017] Saxena, A.; Mishra, S. Marine sponge derived natural products as inhibitors of mycothiol-S-conjugate amidase (2017), Bioinformation, 13, 256-260 .
[Kocabas 2015] Kocabas, E.; Liu, H.; Hernick, M. Identity of cofactor bound to mycothiol conjugate amidase (Mca) influenced by expression and purification conditions (2015), Biometals, 28, 755-763 .